iECSE_1348: Lipopolysaccharide Biosynthesis Recycling
Organism: Escherichia coli SE11
2 reactions and 6 genes.

- Periplasmic lipid A binding protein + 1' Phosphoethanolamin lipidIVa -> 1' Phosphoethanolamin lipidIVa in the periplasm. Phosphoethanolamine lipid IVa transport via vector periplasm to extracellular, encoded by (ECSE_3485 and ECSE_4567 and ECSE_4568) or (ECSE_3485 and ECSE_4567 and ECSE_4568 and ECSE_3483).
- 1' Phosphoethanolamin lipidIVa [periplasm] -> Periplasmic lipid A binding protein [periplasm] + 1' Phosphoethanolamin lipidIVa [extracellular space]. Phosphoethanolamine lipid IVa transport via vector periplasm to extracellular, encoded by ECSE_0055 and ECSE_0710.

Genes: ECSE_3485, ECSE_4567, ECSE_4568, ECSE_3483, ECSE_0055, ECSE_0710